EC 2.4.1.365: protopanaxadiol-type ginsenoside-3-O-glucoside 2''-O-glucosyltransferase

Other names: UGT94Q2
Class: Transferases (EC 2.-.-.-) > Glycosyltransferases (EC 2.4.-.-) > Hexosyltransferases (EC 2.4.1.-)
Reaction catalysed:
- (20S)-ginsenoside Rh2 + UDP-alpha-D-glucose = (20S)-ginsenoside Rg3 + UDP + H(+)
- (20S)-ginsenoside F2 + UDP-alpha-D-glucose = (20S)-ginsenoside Rd + UDP + H(+)
Rhea reactions: (20S)-ginsenoside Rh2 + UDP-alpha-D-glucose = (20S)-ginsenoside Rg3 + UDP + H(+) (RHEA:58000); (20S)-ginsenoside F2 + UDP-alpha-D-glucose = (20S)-ginsenoside Rd + UDP + H(+) (RHEA:58004)
Comments:
- The enzyme, characterized from the plant Panax ginseng, transfers a glucosyl moiety to the 2'' position of the glucose moiety in the protopanaxadiol-type ginsenoside-3-O-glucosides (20S)-ginsenoside Rh2 and ginsenoside F2.
Pathways recorded on its proteins:
- Secondary metabolite biosynthesis; terpenoid biosynthesis (1)

Swiss-Prot proteins (1 in 1 organisms):
- Panax ginseng (Korean ginseng): UGT29 (A0A0A6ZFY4)
